Curated chemical-gene interactions, Comparative Toxicogenomics Database
Organism: organism not stated

Interactions in context:
- the compound binds to and results in decreased activity of CCKAR protein (PMID 24385417)

Compound: SR 27897 (MeSH C080460)
